Organism: Blochmanniella pennsylvanica (strain BPEN)

Sub-pathway: AMP from ADP
Step 1 of 1: Adenylate kinase, gene adk (BPEN_310), UniProt Q493A3, EC 2.7.4.3
  AMP + ATP = 2 ADP [RHEA:12973]
  Location: Cytoplasm
  Evidence for the pathway: by sequence model

Sub-pathway: AMP from adenine
Step 1 of 1: Adenine phosphoribosyltransferase, gene apt (BPEN_308), UniProt Q493A5, EC 2.4.2.7
  AMP + diphosphate = 5-phospho-alpha-D-ribose 1-diphosphate + adenine [RHEA:16609]
  Location: Cytoplasm
  Function: Catalyzes a salvage reaction resulting in the formation of AMP, that is energically less costly than de novo synthesis.
  Evidence for the pathway: by sequence model

Pathway: AMP biosynthesis via salvage pathway (purine metabolism) in Blochmanniella pennsylvanica (strain BPEN).
